hsa-miR-2681-5p
Homo sapiens, DIANA-TarBase

Experimentally supported targets (49):
ABI2, ACTR2, ANKAR, ANXA4, ARHGAP5, BDP1, CDC42, CEP126, CEP350, DNMT3B, EIF2AK3, ELOVL4, ERGIC2, GOLGA4, GREB1, HUWE1, LAMB1, LYST, NEDD9, NUP155, OGA, P4HTM, PABPC1, PDXK, PGRMC1,
POFUT1, RAB1B, RASSF3, RB1CC1, RCN1, REPS2, RNF19A, SCAPER, SCGN, SERPINE1, SETX, SNX24, SOD2, ST8SIA6, SYNRG, TBC1D4, TCTN1, TMEM106B, TMEM33, TOP2B, TUBA1B, USO1, USP47, YTHDF2
